A compound

[Properties]
- Formula: NaF
- Exact mass: 41.9882
- Mol weight: 41.99

[Classification]
- Pesticides > Obsolete pesticides > Insecticides > Others

This compound is Sodium fluoride.
KEGG compound C08142

[Comment]
- Same as: D00943

[Cross-references]
- CAS: 7681-49-4
- PubChem: 10342
- NIKKAJI: J44.030B
